Organism: Escherichia coli (strain SE11)

Sub-pathway: 4-aminobutanal from putrescine (transaminase route)
Step 1 of 1: Putrescine aminotransferase, gene patA (ECSE_3354), UniProt B6I445, EC 2.6.1.82, 2.6.1.29
  an alkane-alpha,omega-diamine + 2-oxoglutarate => an omega-aminoaldehyde + L-glutamate [RHEA:18217]
  putrescine + 2-oxoglutarate => 1-pyrroline + L-glutamate + H2O [RHEA:12268]
  cadaverine + 2-oxoglutarate => 5-aminopentanal + L-glutamate [RHEA:61624]
  Cofactors: pyridoxal 5'-phosphate
  Evidence for the pathway: by sequence model

Sub-pathway: 4-aminobutanoate from 4-aminobutanal
Step 1 of 1: Gamma-aminobutyraldehyde dehydrogenase, gene patD (ECSE_1526), UniProt B6IAI9, EC 1.2.1.19, 1.2.1.-
  4-aminobutanal + NAD(+) + H2O => 4-aminobutanoate + NADH + 2 H(+) [RHEA:19105]
  5-aminopentanal + NAD(+) + H2O => 5-aminopentanoate + NADH + 2 H(+) [RHEA:61632]
  Function: Catalyzes the oxidation 4-aminobutanal (gamma-aminobutyraldehyde) to 4-aminobutanoate (gamma-aminobutyrate or GABA). This is the second step in one of two pathways for putrescine degradation, where putrescine is converted into 4-aminobutanoate via 4-aminobutanal. Also functions as a 5-aminopentanal dehydrogenase in a a L-lysine degradation pathway to succinate that proceeds via cadaverine, glutarate and L-2-hydroxyglutarate.
  Evidence for the pathway: by sequence model

Pathway: putrescine degradation (amine and polyamine degradation) in Escherichia coli (strain SE11).
